Target: stabilin 1
Class: protein
Family: Scavenger receptors
Genes: human STAB1; mouse Stab1; rat Stab1

Ligands:
1. bexmarilimab (antibody, binding; pKd 9.1; human; PMID 35500016)
2. bexmarilimab (antibody, binding; pKd 9.0; monkey; PMID 35500016)